RHEA:25156: phosphopantothenate--cysteine ligase (ATP)

Enzyme classification: EC 6.3.2.51, phosphopantothenate--cysteine ligase (ATP)
Equation: (R)-4'-phosphopantothenate + L-cysteine + ATP = N-[(R)-4-phosphopantothenoyl]-L-cysteine + AMP + diphosphate + H(+)
Left side:
- (R)-4'-phosphopantothenate [(R)-4'-phosphonatopantothenate(3−)]: CHEBI:10986; formula C9H15NO8P, charge -3; SMILES CC(C)(COP(=O)([O-])[O-])[C@@H](O)C(=O)NCCC(=O)[O-]
- L-cysteine [L-cysteine zwitterion]: CHEBI:35235; formula C3H7NO2S, charge 0; SMILES [NH3+][C@@H](CS)C(=O)[O-]
- ATP [ATP(4−)]: CHEBI:30616; formula C10H12N5O13P3, charge -4; SMILES Nc1ncnc2c1ncn2[C@@H]1O[C@H](COP(=O)([O-])OP(=O)([O-])OP(=O)([O-])[O-])[C@@H](O)[C@H]1O
Right side:
- N-[(R)-4-phosphopantothenoyl]-L-cysteine [N-[(R)-4-phosphonatopantothenoyl]-L-cysteinate(3−)]: CHEBI:59458; formula C12H20N2O9PS, charge -3; SMILES CC(C)(COP(=O)([O-])[O-])[C@@H](O)C(=O)NCCC(=O)N[C@@H](CS)C(=O)[O-]
- AMP [adenosine 5'-monophosphate(2−)]: CHEBI:456215; formula C10H12N5O7P, charge -2; SMILES Nc1ncnc2c1ncn2[C@@H]1O[C@H](COP(=O)([O-])[O-])[C@@H](O)[C@H]1O
- diphosphate [diphosphate(3−)]: CHEBI:33019; formula HO7P2, charge -3; SMILES O=P([O-])([O-])OP(=O)([O-])O
- H(+) [hydron]: CHEBI:15378; formula H, charge 1; SMILES [H+]
Reaction SMILES (left to right): CC(C)(COP(=O)([O-])[O-])[C@@H](O)C(=O)NCCC(=O)[O-].[NH3+][C@@H](CS)C(=O)[O-].NC1=NC=NC2=C1N=CN2[C@@H]1O[C@H](COP(=O)([O-])OP(=O)([O-])OP(=O)([O-])[O-])[C@@H](O)[C@H]1O>>CC(C)(COP(=O)([O-])[O-])[C@@H](O)C(=O)NCCC(=O)N[C@@H](CS)C(=O)[O-].NC1=NC=NC2=C1N=CN2[C@@H]1O[C@H](COP(=O)([O-])[O-])[C@@H](O)[C@H]1O.O=P([O-])([O-])OP(=O)([O-])O.[H+]
Status: approved, chemically balanced.
Cross-references: Reactome R-HSA-196753.4; MetaCyc RXN66-555; KEGG R04230

Enzymes curated in Swiss-Prot (3 proteins, 3 organisms):
- Arabidopsis thaliana (Mouse-ear cress): PPCS1, Phosphopantothenate--cysteine ligase 1 (Q8GXR5; physiological direction left-to-right; experimental; PMID:12860978)
- Homo sapiens (Human): PPCS, Phosphopantothenate--cysteine ligase (Q9HAB8; physiological direction left-to-right; experimental; PMID:11923312, PMID:29754768)
- Mus musculus (Mouse): Ppcs, Phosphopantothenate--cysteine ligase (Q8VDG5; physiological direction left-to-right; by similarity)

Literature: PMID:31337720, PMID:12860978, PMID:11923312, PMID:12906824
